D-alanine degradation in Vibrio atlanticus (strain LGP32) (Vibrio splendidus (strain Mel32))

Class: Amino-acid degradation

Sub-pathway: NH(3) and pyruvate from D-alanine
Step 1 of 1: D-amino acid dehydrogenase, gene dadA (VS_1133), UniProt B7VMK8, EC 1.4.99.-
  a D-alpha-amino acid + A + H2O = a 2-oxocarboxylate + AH2 + NH4(+) [RHEA:18125]
  Cofactors: FAD
